iECO111_1330: Tyrosine metabolism
Organism: Escherichia coli O111:H- str. 11128
1 reaction and 1 gene.

reaction | equation | compartment | EC | gene rule | PMID
OHEDH: 2-oxo-hept-3-ene-1,7-dioate hydratase | 2-Oxohept-3-ene-1,7-dioate + H2O → 2,4-Dihydroxyhept-2-enedioate | cytosol | 4.2.1.- | hpaH | -